Drug: Sitravatinib (USAN/INN)
KEGG drug D11140

## Properties
- Formula: C33H29F2N5O4S
- Exact mass: 629.1908
- Mol weight: 629.68

## Efficacy
- Antineoplastic, Receptor tyrosine kinase inhibitor

## Targets
- AXL
- MET
- EPHA1
- EPHA2
- EPHB1
- EPHB2
- EPHB4
- PDGFR
- VEGFR1 (FLT1)
- VEGFR2 (KDR)
- VEGFR3 (FLT4)

## Pathways of the targets
- MAPK signaling pathway (hsa04010)
- PI3K-Akt signaling pathway (hsa04151)
- Pathways in cancer (hsa05200)

## Class
- Antineoplastic
- DG01918  Tyrosine kinase inhibitor
- DG01917  Receptor tyrosine kinase inhibitor

## Classification
- Anatomical Therapeutic Chemical (ATC) classification > L ANTINEOPLASTIC AND IMMUNOMODULATING AGENTS > L01 ANTINEOPLASTIC AGENTS > L01E PROTEIN KINASE INHIBITORS > L01EX Other protein kinase inhibitors > L01EX26 Sitravatinib
- Drug groups > Antineoplastic > DG01918  Tyrosine kinase inhibitor > DG01917  Receptor tyrosine kinase inhibitor > DG03045  Sitravatinib
- Target-based classification of drugs > Protein kinases > Receptor tyrosine kinases (RTK) > PDGFR family > PDGFR
- Target-based classification of drugs > Protein kinases > Receptor tyrosine kinases (RTK) > VEGFR family > VEGFR1 (FLT1)
- Target-based classification of drugs > Protein kinases > Receptor tyrosine kinases (RTK) > VEGFR family > VEGFR2 (KDR)
- Target-based classification of drugs > Protein kinases > Receptor tyrosine kinases (RTK) > VEGFR family > VEGFR3 (FLT4)
- Target-based classification of drugs > Protein kinases > Receptor tyrosine kinases (RTK) > MET family > MET
- Target-based classification of drugs > Protein kinases > Receptor tyrosine kinases (RTK) > EPH family > EPHA1
- Target-based classification of drugs > Protein kinases > Receptor tyrosine kinases (RTK) > EPH family > EPHA2
- Target-based classification of drugs > Protein kinases > Receptor tyrosine kinases (RTK) > EPH family > EPHB1
- Target-based classification of drugs > Protein kinases > Receptor tyrosine kinases (RTK) > EPH family > EPHB2
- Target-based classification of drugs > Protein kinases > Receptor tyrosine kinases (RTK) > EPH family > EPHB4
- Target-based classification of drugs > Protein kinases > Receptor tyrosine kinases (RTK) > AXL family > AXL

## Comment
- ATC code: L01EX26
- Chemical structure group: DG03045

## Cross-references
- CAS: 1123837-84-2
- PubChem: 376219064
